Pathway figure: Diagrammatic model of the responses of Rhizoglomus intraradices-uninoculated and R
Paper: Comparative study of the mycorrhizal root transcriptomes of wild and cultivated rice in response to the pathogen Magnaporthe oryzae. Lei Tian, et al. Rice (N Y). 2019;12:35. PMC6510786, Fig. 8

Caption: Diagrammatic model of the responses of Rhizoglomus intraradices-uninoculated and R. intraradices-inoculated wild (a) and cultivated (b) rice to Magnaporthe oryzae infection. Cp + R, R. intraradices-inoculated cultivated rice infected with M. oryzae; Cp, R. intraradices-uninoculated cultivated rice infected with M. oryzae; Wp + R, R. intraradices-inoculated wild rice infected with M. oryzae; Wp, R. intraradices-uninoculated wild rice infected with M. oryzae. SA, salicylic acid; JA, jasmonic acid; MVA, mevalonate pathway
